# DVU0379 regulon

Organism: Desulfovibrio desulfuricans G20
Source: RegPrecise 3
Regulator type: Transcription factor
Size: 7 genes in 1 operons
Method: comparative genomics reconstruction; positions are relative to the first gene's start codon

Regulated operons:
- nhaC-Dde_0462-Dde_0463-Dde_0464-trxB-Dde_0466-Dde_0467. Site: CTGTAGCAAATGCTACGG at -258 (score 6.2). Genes: nhaC (Dde_0461): Na+/H+ antiporter NhaC; Dde_0462: sulfatase, putative; Dde_0463: transcriptional regulator, Crp/Fnr family; Dde_0464: Thioredoxin domain protein; trxB (Dde_0465): Thioredoxin reductase (EC 1.8.1.9); Dde_0466: hypothetical protein; Dde_0467: Indolepyruvate oxidoreductase subunit IorA (EC 1.2.7.8) / Indolepyruvate oxidoreductase subunit IorB (EC 1.2.7.8).

Biological process: Uranium reduction
Regulator family: CRP
Regulator locus tag: Dde_0463
Regulog: DVU0379 - Desulfovibrionales
